Ergine
KEGG compound C09160
Also called: Lysergamide

Properties
  Formula: C16H17N3O
  Exact mass: 267.1372
  Mol weight: 267.33

Classification
  Phytochemical compounds > Alkaloids > Alkaloids derived from tryptophan and anthranilic acid > Indole alkaloids

Cross-references
  CAS: 478-94-4
  PubChem: 11352
  ChEBI: 4819
  KNApSAcK: C00001718
  J-GLOBAL: J6.152B
